MNXR177346: RXN-8886.c

Reaction: dammarenediol-II = (20S)-ginsenoside Rd
Not balanced or not checked.
Compounds:
- dammarenediol-II (MNXM4560; chebi:62416), C30H52O2, charge 0, SMILES CC(C)=CCC[C@](C)(O)[C@H]1CC[C@]2(C)[C@@H]1CC[C@@H]1[C@@]3(C)CC[C@H](O)C(C)(C)[C@@H]3CC[C@]12C
- (20S)-ginsenoside Rd (MNXM726320; chebi:67988), C48H82O18, charge 0, SMILES CC(C)=CCC[C@](C)(O[C@@H]1O[C@H](CO)[C@@H](O)[C@H](O)[C@H]1O)[C@H]1CC[C@]2(C)[C@@H]1[C@H](O)C[C@@H]1[C@@]3(C)CC[C@H](O[C@@H]4O[C@H](CO)[C@@H](O)[C@H](O)[C@H]4O[C@@H]4O[C@H](CO)[C@@H](O)[C@H](O)[C@H]4O)C(C)(C)[C@@H]3CC[C@]12C

The same reaction in each source database:
- ModelSEED rxn25212 (RXN-8886.c): Dammarenediol II = ginsenoside Rd
